Pathway figure: Representative regulators of the Sprouty cellular content at transcriptional and post-translational level irrespective of the Sprouty isoform and cell type
Paper: The developing story of Sprouty and cancer. Samar Masoumi-Moghaddam, et al. Cancer Metastasis Rev. 2014;33(2-3):695-720. PMC4113681, F1
Possible Homo sapiens genes, matched automatically to the figure's text: CBL, GAB1, SIAH2, CRK, CTNNB1, RHOA, RAC1, CDC42, CS, MYC, GRB2

Caption: Representative regulators of the Sprouty cellular content at transcriptional and post-translational level irrespective of the Sprouty isoform and cell type. MAPK/ERK is the main pathway to upregulate Sprouty. Transcription factors WT1 and PPARγ and Wnt/β-catenin signaling pathway have also been shown to upregulate Sprouty. miR-21 is a cancer-associated microRNA that targets and negatively regulates the Sprouty genes. TGFβ1 not only downregulates the expression of Sprouty, but also induces the protein degradation via a lysosome-dependent pathway. E3 ubiquitin ligases c-Cbl, Siah2, NEDD4, and pVHL induce degradation of Sprouty to regulate its cellular content. PP2A competes with c-Cbl for binding to Sprouty, thereby inhibiting c-Cbl-mediated degradation of Sprouty. Mnk1 is a positive regulator of the Sprouty stability through serine phosphorylation. c-Cbl canonical Casitas B-lineage lymphoma; FZD receptor Frizzled receptor; miR-21 microRNA 21; Mnk1 MAPK-interacting kinase 1; NEDD4 neural precursor cell expressed, developmentally down-regulated 4; PP2A protein phosphatase 2A; PPARγ peroxisome proliferator-activated receptor gamma; RTK receptor tyrosine kinase; Siah2 Seven in Absentia homolog 2; WT1 Wilms tumor suppressor 1; CS rearrangement cytoskeletal rearrangement. In this figure, C- and N-terminus of the Sprouty molecule symbol are shown in white and blue, respectively
